LHX3: pathway-derived functional interactions
Reactome functional interaction network. Organism: Homo sapiens.

LHX3 is acted on by [expression control] REST.
LHX3 is functionally linked, without direction, to [same complex] ISL1, LDB1.